cdp diacylglycerol (C19:0, C19:0) (cpd15936) in ModelSEED biochemistry

formula C50H91N3O15P2, charge -2, mass 1035.0

BiGG cdpc19c19g

Formed in:
- CTP + H+ + 1,2-sn-glycerol 3-phosphate <=> PPi + cdp diacylglycerol (C19:0, C19:0) (rxn10675)
- CTP + 1-2-sn-glycerol-3-phosphate-C19-C19 <=> PPi + cdp diacylglycerol (C19:0, C19:0) (rxn13448)
Consumed in:
- Glycerol-3-phosphate + cdp diacylglycerol (C19:0, C19:0) <=> CMP + Phosphatidylglycerophosphate (dituberculostearoyl, C19:0) (rxn10704)
- H2O + cdp diacylglycerol (C19:0, C19:0) <=> CMP + 2 H+ + 1,2-sn-glycerol 3-phosphate (rxn10729)
- H2O + cdp diacylglycerol (C19:0, C19:0) <=> CMP + H+ + 1-2-sn-glycerol-3-phosphate-C19-C19 (rxn13431)